MNXR110357: cinnamyl-alcohol:NADP+ oxidoreductase

Reaction: H(+) (MNXM1) + 5-Hydroxyconiferaldehyde (MNXM3506) + NADPH (MNXM738702) = NADP(+) (MNXM5) + (E)-5-hydroxyconiferyl alcohol (MNXM735225)
Mass and charge balanced.
EC numbers: 1.1.1.195 (cinnamyl-alcohol dehydrogenase)

The same reaction in each source database:
- KEGG R06570 (cinnamyl-alcohol:NADP+ oxidoreductase): 5-Hydroxyconiferaldehyde + NADPH + H+ <=> 5-Hydroxyconiferyl alcohol + NADP+
- SABIO-RK 6145: H+ + NADPH + 5-Hydroxyconiferaldehyde = NADP+ + 5-Hydroxyconiferyl alcohol
- ModelSEED rxn04424 (cinnamyl-alcohol:NADP+ oxidoreductase; R06570): NADPH + H+ + 5-Hydroxyconiferaldehyde = NADP + 5-Hydroxyconiferyl alcohol
